MNXR166389: reaction in the MetaNetX namespace

Reaction: reduced [NADPH--hemoprotein reductase] (MNXM1090405) + O2 (MNXM735438) + L-tryptophan (MNXM741553) = oxidized [NADPH--hemoprotein reductase] (MNXM1090406) + N-hydroxy-L-tryptophan (MNXM2703) + H2O (WATER)
Not balanced or not checked.
Compounds:
- reduced [NADPH--hemoprotein reductase] (MNXM1090405; rheaG:11964)
- O2 (MNXM735438; chebi:15379), O2, charge 0, SMILES O=O
- L-tryptophan (MNXM741553; chebi:57912), C11H12N2O2, charge 0, SMILES [NH3+][C@@H](CC1=CNC2=C1C=CC=C2)C(=O)[O-]
- oxidized [NADPH--hemoprotein reductase] (MNXM1090406; rheaG:11965)
- N-hydroxy-L-tryptophan (MNXM2703; chebi:58728), C11H11N2O3, charge -1, SMILES O=C([O-])[C@H](CC1=CNC2=C1C=CC=C2)NO
- H2O (WATER; mnx:WATER), H2O, charge 0, SMILES [H]O[H]

The same reaction in each source database:
- Rhea 25005: L-tryptophan + reduced [NADPH--hemoprotein reductase] + O2 = N-hydroxy-L-tryptophan + oxidized [NADPH--hemoprotein reductase] + H2O + 2 H(+)
